VENTXP1 (Homo sapiens): relations recorded in Comparative Toxicogenomics Database

VENTXP1 is affected by 4,4'-sulfonyldiphenol [PMID 31601247]; benzo[a]pyrene [PMID 27901495]; valproic acid [PMID 29154799].